Text mining of the figure suggests these Homo sapiens genes: FUNDC1, PINK1, BNIP3L

Caption: Mitophagy: Selective Mitochondrial Clearance in Platelets. This schematic illustrates the process of mitophagy in platelets, a selective autophagic pathway responsible for the removal of dysfunctional or damaged mitochondria. Upon mitochondrial depolarization or oxidative stress, PINK1 accumulates on the outer mitochondrial membrane and recruits the E3 ubiquitin ligase Parkin, which ubiquitinates various mitochondrial surface proteins. These ubiquitinated targets are recognized by autophagy receptors such as p62/SQSTM1, NDP52, and optineurin, which in turn interact with LC3 on the forming autophagosome membrane. The damaged mitochondrion is subsequently engulfed and delivered to the lysosome for degradation. This process ensures mitochondrial quality control, reduces ROS accumulation, and contributes to the regulation of platelet lifespan, reactivity, and thrombotic potential under stress conditions such as diabetes, aging, and ischemia
Paper: Platelet Autophagy as a Druggable Intracellular Pathway: Therapeutic Opportunities in Thromboinflammatory Diseases. Ting-Lin Yen, et al. Pharmaceutics. 2026 Mar;18(3). PMC13028885, F2
Pathway figure: Mitophagy: Selective Mitochondrial Clearance in Platelets
